Phospholipid metabolism in Sphingopyxis alaskensis (strain DSM 13593 / LMG 18877 / RB2256) (Sphingomonas alaskensis)

Class: Lipid metabolism

Member: Phosphate acyltransferase, gene plsX (Sala_1419), UniProt Q1GT89, EC 2.3.1.274
  a fatty acyl-[ACP] + phosphate = an acyl phosphate + holo-[ACP] [RHEA:42292]
  Location: Cytoplasm
  Evidence for the pathway: by sequence model
